Go 6976
Biomphalaria glabrata, Comparative Toxicogenomics Database, MeSH C081021

Interactions in context:
- Go 6976 inhibits the reaction [Phenylephrine results in increased expression of HSP70 mRNA] (PMID 11682614)
